# CACNA2D3
Type: protein
Organism: Homo sapiens
Identifier: Q8IZS8
Protein name: Voltage-dependent calcium channel subunit alpha-2/delta-3

Curated causal relations that act on it:
progesterone (small molecule) up-regulates the quantity of CACNA2D3 (indirect).
  Evidence (PMID 31746409; Homo sapiens): In vivo and in vitro, the addition of P4 upregulated the expression of CACNA2D3 and silencing of CACNA2D3 impaired the function of P4 on cell apoptosis and proliferation.